A lipid-related gene of Arabidopsis thaliana (LIPID MAPS Proteome Database).

EC Number: 2.3.1.225
Catalytic Activity: Palmitoyl-CoA + [protein]-L-cysteine = [protein]-S-palmitoyl-L-cysteine + CoA.
Function: Palmitoyl acyltransferase. {ECO:0000250}.
Similarity: Belongs to the DHHC palmitoyltransferase family. {ECO:0000305}.
Similarity: Contains 1 DHHC-type zinc finger. {ECO:0000255 PROSITE-ProRule:PRU00067}.
Subcellular Location: Cell membrane {ECO:0000305}; Multi-pass membrane protein {ECO:0000305}. Cytoplasmic vesicle membrane {ECO:0000305}; Multi-pass membrane protein {ECO:0000305}.
GO function: protein-cysteine S-palmitoyltransferase activity (IEA); zinc ion binding (IEA)
GO component: cytoplasmic vesicle (IEA); integral component of membrane (IEA); plasma membrane (IEA)
Domains: Zinc finger, DHHC-type, palmitoyltransferase

This is AT1G69420, putative S-acyltransferase (Arabidopsis thaliana).